Automatic matches of the figure's words to Homo sapiens gene names (unchecked): NLRP1, UBR2, UBR4, RAB39A, UBR1, UBR5, IL1B

Caption: Schematic diagrams describing the regulation of inflammation by UBR box N-recognins. (A) A model depicting LT-induced mNLRPB inflammasome activation by UBR2/4. The anthrax lethal factor (LF) is known to induce mNLRP1B inflammasome activation and pyroptosis. Although the detailed mechanism of LT-induced mNLRP1B inflammasome activation has not been elucidated, it has recently been shown that the Arg/N-degron pathway is involved in mNLRP1B inflammasome activation. LF directly cleaves mNLRP1B to generate an N-terminal fragment and a C-terminal fragment. Despite cleavage into N-terminal and C-terminal fragments by LF, mNLRP1B remains autoinhibited. To activate the inflammasome, the N-terminal fragment of mNLRP1B is degraded in an Arg/N-degron pathway-dependent manner by UBR2 and UBR4, as identified through CRISPR-Cas9 screening. This process releases the CARD domain-containing C-terminal fragment of mNLRP1B and induces pyroptosis through interaction with caspase-1. (B) A model depicting the degradation of proinflammatory fragments mediated by UBR1/2/4/5. Potential proinflammatory Arg/N-degron substrates are generated by activated inflammatory caspases and several other proteases under inflammatory stimuli such as LPS. The resulting N-degron substrates Cys-RAB39a, Asn-CASP1, Gln-CASP4, CASP5, Ile-GRZA, and Ile-GRZM are generated by activated caspases, autoprocessing, or by endopeptidases such as DPP1. These fragments, which can cause an inflammatory response, expose destabilizing residues at the N-terminus. These fragments are recognized by N-recognins and then degraded through 26S proteasome, as evidenced by the depletion of UBR1, UBR2, UBR4, and UBR5, causing a significant reduction in LPS-induced IL-1β secretion.
Paper: Signaling Pathways Regulated by UBR Box-Containing E3 Ligases. Jung Gi Kim, et al. Int J Mol Sci. 2021 Aug;22(15):8323. PMC8346999, F10
Pathway figure: Signaling Pathways Regulated by UBR Box-Containing E3 Ligases
